RHEA:79019: N(1)-methyladenosine(58) in tRNA + 2-oxoglutarate + O2 = adenosine(58) in tRNA + formaldehyde + succinate + CO2

Left side:
- N(1)-methyladenosine(58) in tRNA: GENERIC:10366; reactive part N(1)-methyladenosine 5'-phosphate residue (CHEBI:74491, position 58)
- 2-oxoglutarate [2-oxoglutarate(2−)]: CHEBI:16810; formula C5H4O5, charge -2; SMILES O=C([O-])CCC(=O)C(=O)[O-]
- O2 [dioxygen]: CHEBI:15379; formula O2, charge 0; SMILES O=O
Right side:
- adenosine(58) in tRNA: GENERIC:10365; reactive part AMP residue (CHEBI:74411, position 58)
- formaldehyde: CHEBI:16842; formula CH2O, charge 0; SMILES C=O
- succinate [succinate(2−)]: CHEBI:30031; formula C4H4O4, charge -2; SMILES O=C([O-])CCC(=O)[O-]
- CO2 [carbon dioxide]: CHEBI:16526; formula CO2, charge 0; SMILES O=C=O
Reaction SMILES (left to right): *O[C@H]1[C@@H](O)[C@H](N2C=NC3=C2N=CN(C)C3=N)O[C@@H]1COP(*)(=O)[O-].O=C([O-])CCC(=O)C(=O)[O-].O=O>>*O[C@H]1[C@@H](O)[C@H](N2C=NC3=C2N=CN=C3N)O[C@@H]1COP(*)(=O)[O-].[H]C([H])=O.O=C([O-])CCC(=O)[O-].O=C=O
Status: approved, chemically balanced.
Specific form of: an N(1)-methyladenosine in tRNA + 2-oxoglutarate + O2 = an adenosine in tRNA + formaldehyde + succinate + CO2 (RHEA:54576)

Enzymes curated in Swiss-Prot (3 proteins, 3 organisms):
- Mus musculus (Mouse): Alkbh1, Nucleic acid dioxygenase ALKBH1 (P0CB42; experimental; PMID:27745969)
- Homo sapiens (Human): ALKBH1, Nucleic acid dioxygenase ALKBH1 (Q13686; by similarity)
- Schizosaccharomyces pombe (strain 972 / ATCC 24843) (Fission yeast): abh1, tRNA demethylase abh1 (O60066; by similarity)

Literature: PMID:27745969
